YET3 (SGD:S000002230)
GO-CAM causal activity model. Organism: Saccharomyces cerevisiae S288C.

Annotated activities:
- YET3 has no recorded molecular function [no data found: GO_REF:0000015]
- YET3 has no recorded biological process [no data found: GO_REF:0000015]
Other statements:
- YET3 (located in endoplasmic reticulum) [high throughput direct assay: PMID 26928762]